Reaction: D-mannose (MNXM1364107) + ROH (MNXM162349) = beta-D-Mannoside (MNXM736152) + H2O (WATER)
Not balanced or not checked.
Compounds:
- D-mannose (MNXM1364107; chebi:4208), C6H12O6, charge 0, SMILES OC[C@H]1OC(O)[C@@H](O)[C@@H](O)[C@@H]1O
- ROH (MNXM162349; keggC:C01335), H4O*, charge 0, SMILES [H]O[*]([H])([H])[H]
- beta-D-Mannoside (MNXM736152; seedM:cpd12117), C6H11O6*, charge 0, SMILES [*]O[C@@H]1O[C@H](CO)[C@@H](O)[C@H](O)[C@@H]1O
- H2O (WATER; mnx:WATER), H2O, charge 0, SMILES [H]O[H]

The same reaction in each source database:
- ModelSEED: H2O + beta-D-Mannoside = D-Mannose + ROH

Names: beta-D-mannoside mannohydrolase; R08613; beta-mannosidase
EC numbers: 3.2.1.25 (beta-mannosidase)
Source identifiers: ModelSEED rxn14256
MetaNetX MNXR150350
